MNXR206910: reaction in the MetaNetX namespace

Reaction: Sm (D18:1/20:1), Sphingomyelin (MNXM1560753) [side 1] = Sm (D18:1/20:1), Sphingomyelin (MNXM1560753) [side 2]
Mass and charge balanced. Transport between compartments.
Compounds:
- Sm (D18:1/20:1), Sphingomyelin (MNXM1560753; vmhM:sphmyln181201_hs), C43H86N2O6P, charge 1, SMILES CCCCCCCCC=CCCCCCCCCCC(O)=NC(COP(=O)(O)OCC[N+](C)(C)C)C(O)C=CCCCCCCCCCCCCC

The same reaction in each source database:
- VMH SPHMYLN181201_hs_SECt: Sm (D18:1/20:1), Sphingomyelin [cytosol] => Sm (D18:1/20:1), Sphingomyelin [extracellular]
- VMH SPHMYLN181201_hs_t1: Sm (D18:1/20:1), Sphingomyelin [extracellular] => Sm (D18:1/20:1), Sphingomyelin [cytosol]
